Regulon: ModE2 regulon
Species: Burkholderia xenovorans LB400
Database: RegPrecise 3
Biological process: Molybdopterin biosynthesis
Effector: Molybdate
Regulator family: ModE
Regulator locus tag: Bxe_B1193
Regulog: ModE2 - Burkholderia
Regulator type: Transcription factor
Size: 4 genes in 2 operons
Method: comparative genomics reconstruction; positions are relative to the first gene's start codon

Regulated operons:
Operon Bxe_B1193-modE2
  Site: CGTAATATACACACGGACATAACG at -67 (score 6.1)
  Bxe_B1193 (Bxe_B1192): Conserved hypothetical protein
  modE2 (Bxe_B1193): Molybdate-responsive transcriptional regulator ModE2, ModE family
Operon modA2-modCB2
  Site: CGTAATATAGCGCTCTTAATAACG at -40 (score 5.9)
  modA2 (Bxe_B1190): Molybdate ABC transporter, substrate-binding protein
  modCB2 (Bxe_B1189): Molybdate ABC transporter, ATP-binding/permease fused protein
